Clec14a (MGI:MGI:1914114)
GO-CAM causal activity model. Organism: Mus musculus.

Annotated activities:
- Clec14a acts causally upstream of or within lymphangiogenesis [PMID 27991863]
- Clec14a acts causally upstream of or within sprouting angiogenesis [PMID 27991863]